Relations of Homo sapiens PPP1R1A in PhosphoSitePlus, through Pathway Commons

PPP1R1A has its phosphorylation controlled by PRKACA [PMID 10811908, 14966518, 17046826, 17416610, 19764811, 19887526 and 9 more]; PRKCA [PMID 10811908, 14966518, 17046826, 17416610, 19764811, 21983960 and 6 more].